Pathway figure: Activation of the Main Innate Immune Receptors Involved in CVDs(A) Toll-like receptor (TLR) signaling pathway
Paper: Innate Immune Receptors, Key Actors in Cardiovascular Diseases. Rafael I. Jaén, et al. JACC Basic Transl Sci. 2020 Jul;5(7):735-749. PMC7393405, F1
Possible Homo sapiens genes, matched automatically to the figure's text: NLRP3, NOD1, NOD2, RIPK2, MYD88

Caption: Activation of the Main Innate Immune Receptors Involved in CVDs(A) Toll-like receptor (TLR) signaling pathway. The interaction of TLR agonists with their corresponding TLRs induce a downstream signaling pathway that are mainly mediated by adaptor proteins that are capable of activating mitogen-activated protein kinase (MAPKs) and finally induce the nuclear translocation of the transcription factors nuclear factor κ-light-chain-enhancer of activated B cells (NF-κB), Activator protein 1 (AP-1), and interferon regulatory factor (IRF), promoting the activation of pro-inflammatory molecules. Main effectors molecules upstream to this pathway are myeloid differentiation primary response protein 88 (MyD88) or TIR domain-containing adaptor protein inducing IFN-β (TRIF). TLR4/TRIF binding is depicted to happen on the cell surface for simplicity reasons, although it is believed to occur in endosomes after receptor internalization. (B) Nucleotide-binding oligomerization domain, leucine rich repeat and pyrin domain-containing receptor 3 (NLRP3) inflammasome priming and activation signaling. Appropriate NLRP3 inflammasome activation requires an initial priming step triggered by several inflammatory cytokines, which, in turn, upregulates the transcription of the different inflammasome components. Next, a plethora of stimuli ultimately causing potassium (K+) efflux induce inflammasome assembly, which is then capable of activating interleukin (IL)-1β and IL-18 as well as gasdermin D (GSDMD), leading to pyroptosis and exacerbating the inflammatory response. (C) Nucleotide-binding oligomerization domain-containing protein 1 (NOD1) signaling pathway. NOD1 agonists mainly consist of pathogen-associated molecular patterns (PAMPs) and/or danger-associated molecular patterns (DAMPs) that induce conformational changes on NOD1, leading to receptor self-oligomerization and recruitment of Receptor-interacting serine/threonine-protein kinase 2 (RIPK2). This adaptor protein then triggers a signaling cascade that subsequently activates NF-κB and MAPKs, eventually upregulating the transcription of pro-inflammatory genes. CVD = cardiovascular disease.
